Cell Envelope Biosynthesis, Cellulose Metabolism in Pseudomonas putida KT2440
Subsystem of iJN1463, a genome-scale metabolic model of Pseudomonas putida KT2440. It holds 3 reactions and 5 genes.

1. Cellulose synthase  UDP forming
   H2O [cytosol] + 4 UDPglucose [cytosol] -> Cellulose (n=4 repeating units) [periplasm] + 4 H+ [cytosol] + 4 UDP [cytosol]
   Genes: bcsA and bcsB and PP_2638

2. Endo 1 4 D glucanase cellolose
   Cellulose (n=4 repeating units) + H2O -> 2 Cellobiose  (periplasm)
   Genes: bcsZ

3. Beta glucosidase  periplasmic
   Cellobiose + H2O -> 2 D-Glucose  (periplasm)
   Genes: bglX

Genes: bcsZ, bcsA, bcsB, PP_2638, bglX